(5Z,8Z,11Z,14Z)-eicosatetraenoate + reduced [NADPH--hemoprotein reductase] + O2 = 10-hydroxy-(5Z,8Z,11Z,14Z)-eicosatetraenoate + oxidized [NADPH--hemoprotein reductase] + H2O + H(+)
Rhea reaction RHEA:52296

Left side:
- (5Z,8Z,11Z,14Z)-eicosatetraenoate [arachidonate]: CHEBI:32395; formula C20H31O2, charge -1; SMILES CCCCC/C=C\C/C=C\C/C=C\C/C=C\CCCC(=O)[O-]
- reduced [NADPH--hemoprotein reductase]: GENERIC:11964; reactive part FMNH2 (CHEBI:57618)
- O2 [dioxygen]: CHEBI:15379; formula O2, charge 0; SMILES O=O
Right side:
- 10-hydroxy-(5Z,8Z,11Z,14Z)-eicosatetraenoate [10-HETE(1−)]: CHEBI:133345; formula C20H31O3, charge -1; SMILES CCCCC/C=C\C/C=C\C(O)/C=C\C/C=C\CCCC(=O)[O-]
- oxidized [NADPH--hemoprotein reductase]: GENERIC:11965; reactive part FMN (CHEBI:58210)
- H2O [water]: CHEBI:15377; formula H2O, charge 0; SMILES O
- H(+) [hydron]: CHEBI:15378; formula H, charge 1; SMILES [H+]
Reaction SMILES (left to right): CCCCC/C=C\C/C=C\C/C=C\C/C=C\CCCC(=O)[O-].CC1=C(C)C=C2C(=C1)NC1=C(NC(=O)NC1=O)N2C[C@H](O)[C@H](O)[C@H](O)COP(=O)([O-])[O-].O=O>>CCCCC/C=C\C/C=C\C(O)/C=C\C/C=C\CCCC(=O)[O-].CC1=C(C)C=C2C(=C1)/N=C1/C(=O)[N-]C(=O)N=C1N2C[C@H](O)[C@H](O)[C@H](O)COP(=O)([O-])[O-].[H]O[H].[H+]
Status: approved, chemically balanced.

Enzymes curated in Swiss-Prot (2 proteins, 1 organisms):
- Homo sapiens (Human): CYP3A4, Cytochrome P450 3A4 (P08684; physiological direction left-to-right; experimental; PMID:9435160); CYP2C9, Cytochrome P450 2C9 (P11712; physiological direction left-to-right; experimental; PMID:9866708)

Literature: PMID:9866708, PMID:9435160
